CPT1A, carnitine palmitoyltransferase 1A (liver) (Homo sapiens)
============================================================

Lipid-related gene in the LIPID MAPS Proteome Database (LMP002018). Gene ID 1374. UniProt Q8WZ48, P50416.

Synonyms: CPT1; CPT1-L; L-CPT1
Map Location: 11q13.2
EC Number: 2.3.1.21
Summary: The mitochondrial oxidation of long-chain fatty acids is initiated by the sequential action of carnitine palmitoyltransferase I (which is located in the outer membrane and is detergent-labile) and carnitine palmitoyltransferase II (which is located in the inner membrane and is detergent-stable), together with a carnitine-acylcarnitine translocase. CPT I is the key enzyme in the carnitine-dependent transport across the mitochondrial inner membrane and its deficiency results in a decreased rate of fatty acid beta-oxidation. Alternatively spliced transcript variants encoding different isoforms have been found for this gene. [provided by RefSeq, Jul 2008]
Catalytic Activity: Palmitoyl-CoA + L-carnitine = CoA + L- palmitoylcarnitine. {ECO
Disease: Carnitine palmitoyltransferase 1A deficiency (CPT1AD) [MIM
Enzyme Regulation: Inhibited by malonyl-CoA.
Function: Catalyzes the transfer of the acyl group of long-chain fatty acid-CoA conjugates onto carnitine, an essential step for the mitochondrial uptake of long-chain fatty acids and their subsequent beta-oxidation in the mitochondrion. Plays an important role in triglyceride metabolism.
Induction: Up-regulated by fatty acids.
Pathway: Lipid metabolism; fatty acid beta-oxidation.
Similarity: Belongs to the carnitine/choline acetyltransferase family.
Subcellular Location: Mitochondrion outer membrane ; Multi- pass membrane protein {ECO
Subunit: Homohexamer and homotrimer. Identified in a complex that contains at least CPT1A, ACSL1 and VDAC1. Also identified in complexes with ACSL1 and VDAC2 and VDAC3 (By similarity).
Tissue Specificity: Strong expression in kidney and heart, and lower in liver and skeletal muscle.
KEGG pathways: Adipocytokine signaling pathway; AMPK signaling pathway
GO function: carnitine O-palmitoyltransferase activity (IDA)
GO process: carnitine metabolic process (IDA); carnitine shuttle (TAS); cellular lipid metabolic process (TAS); cellular response to fatty acid (IEA); eating behavior (IEA); epithelial cell differentiation (IEP); fatty acid beta-oxidation (TAS); glucose metabolic process (IEA); long-chain fatty acid metabolic process (IDA); positive regulation of fatty acid beta-oxidation (IEA); protein homooligomerization (IEA); regulation of insulin secretion (IEA); response to drug (IEA); response to organic cyclic compound (IEA); small molecule metabolic process (TAS); triglyceride metabolic process (IEA)
GO component: integral component of mitochondrial outer membrane (ISS); membrane (IDA); mitochondrial inner membrane (IEA); mitochondrial outer membrane (TAS); mitochondrion (IDA)
Domains: Acyltransferase ChoActase/COT/CPT